CPLX1: pathway-derived functional interactions
Reactome functional interaction network. Organism: Homo sapiens.

CPLX1 is acted on by [activation, same complex, shared input] UNC13B.
CPLX1 is acted on by [activation] APBA1, CASK, LIN7A, LIN7B, LIN7C.
CPLX1 is acted on by [catalysis, same complex, shared input] DNAJC5, GAD1, GAD2, HSPA8, RAB3A, SLC17A7, SLC18A2, SLC18A3, SLC32A1, SYT1, VAMP2.
CPLX1 is functionally linked, without direction, to [same complex, shared input] PPFIA1, PPFIA2, PPFIA3, PPFIA4, RIMS1, SNAP25, STX1A, STXBP1, TSPOAP1.